Organism: Arabidopsis thaliana
EC: 2.3.1.35; 2.3.1.1

Function
Catalyzes two activities which are involved in the cyclic version of arginine biosynthesis: the synthesis of acetylglutamate from glutamate and acetyl-CoA, and of ornithine by transacetylation between acetylornithine and glutamate.

Reactions catalysed
L-Glutamic acid + Acetyl-CoA => Coenzyme A + Hydrogen Ion + N-Acetyl-L-glutamic acid
L-Glutamic acid + N-Acetylornithine => N-Acetyl-L-glutamic acid + Ornithine

Enzyme or complex: Arginine biosynthesis bifunctional protein ArgJ, chloroplastic (At2g37500, UniProt Q9ZUR7)